Arylamine N-acetyltransferase 2 (gene NAT2, UniProt A4Z6V9, HMDBP09133, locus 8p22)

Organism: Homo sapiens
Type: enzyme
General function: Involved in acetyltransferase activity
Domains: Acetyltransf_2 (PF00797)

Reactions
Acetyl-CoA+an arylamine = Coenzyme A+an N-acetylarylamine (experimental data)
Paraxanthine = 5-Acetylamino-6-formylamino-3-methyluracil (experimental data; R07940)
reaction R08036 (experimental data)
reaction R08248 (experimental data)
reaction R08250 (experimental data)

Associated metabolites
Aniline; 3-Aminosalicylic acid

Gene Ontology
Function: catalytic activity; transferase activity; transferase activity, transferring acyl groups; transferase activity, transferring acyl groups other than amino-acyl groups; acyltransferase activity; acetyltransferase activity
Process: metabolic process